Pathway figure: Pyruvate branch pathway as defined by Hoefnagel et al
Paper: Tracing regulatory routes in metabolism using generalised supply-demand analysis. Carl D. Christensen, et al. BMC Syst Biol. 2015;9:89. PMC4669674, Fig. 2

Caption: The pyruvate branch pathway as defined by Hoefnagel et al. []. Reactions are numbered according to the key. The stoichiometry of each reaction is 1 to 1, except for reaction 1 where G l c+2A D P+2N A D +→2Pyr+2ATP+2NADH and reaction 8 where . Intermediates are abbreviated as follows: Ac: acetate; Acal: acetaldehyde; Acet: acetoin; Aclac: acetolactate; Acp: acetyl phosphate; Glc: glucose; Lac: lactate; But: 2,3-butanediol; Pyr: pyruvate; EtOH: ethanol
